Organism: Deinococcus radiodurans (strain ATCC 13939 / DSM 20539 / JCM 16871 / CCUG 27074 / LMG 4051 / NBRC 15346 / NCIMB 9279 / VKM B-1422 / R1)

Sub-pathway: dimethylallyl diphosphate from (2E)-4-hydroxy-3-methylbutenyl diphosphate
Step 1 of 1: 4-hydroxy-3-methylbut-2-enyl diphosphate reductase, gene ispH (DR_2164), UniProt Q9RSG0, EC 1.17.7.4
  isopentenyl diphosphate + 2 oxidized [2Fe-2S]-[ferredoxin] + H2O = (2E)-4-hydroxy-3-methylbut-2-enyl diphosphate + 2 reduced [2Fe-2S]-[ferredoxin] + 2 H(+) [RHEA:24488]
  dimethylallyl diphosphate + 2 oxidized [2Fe-2S]-[ferredoxin] + H2O = (2E)-4-hydroxy-3-methylbut-2-enyl diphosphate + 2 reduced [2Fe-2S]-[ferredoxin] + 2 H(+) [RHEA:24825]
  Cofactors: [4Fe-4S] cluster
  Evidence for the pathway: by sequence model

Pathway: dimethylallyl diphosphate biosynthesis (isoprenoid biosynthesis) in Deinococcus radiodurans (strain ATCC 13939 / DSM 20539 / JCM 16871 / CCUG 27074 / LMG 4051 / NBRC 15346 / NCIMB 9279 / VKM B-1422 / R1).
